Reaction: IMP + H2O = 5-formamido-1-(5-phospho-D-ribosyl)imidazole-4-carboxamide
Mass and charge balanced.
Compounds:
- IMP (MNXM1101868; chebi:58053), C10H11N4O8P, charge -2, SMILES O=C1NC=NC2=C1N=CN2[C@@H]1O[C@H](COP(=O)([O-])[O-])[C@@H](O)[C@H]1O
- H2O (WATER; mnx:WATER), H2O, charge 0, SMILES [H]O[H]
- 5-formamido-1-(5-phospho-D-ribosyl)imidazole-4-carboxamide (MNXM1104518; chebi:58467), C10H13N4O9P, charge -2, SMILES NC(=O)C1=C(NC=O)N([C@@H]2O[C@H](COP(=O)([O-])[O-])[C@@H](O)[C@H]2O)C=N1

The same reaction in each source database:
- BiGG: 5-Formamido-1-(5-phospho-D-ribosyl)imidazole-4-carboxamide = H2O H2O + IMP C10H11N4O8P
- KEGG: IMP + H2O <=> 1-(5'-Phosphoribosyl)-5-formamido-4-imidazolecarboxamide
- MetaCyc: IMP + H2O <=> 5-formamido-1-(5-phospho-D-ribosyl)-imidazole-4-carboxamide
- Rhea: IMP + H2O = 5-formamido-1-(5-phospho-D-ribosyl)imidazole-4-carboxamide
- SABIO-RK: 1-(5'-Phosphoribosyl)-5-formamido-4-imidazolecarboxamide = H2O + IMP
- ModelSEED: H2O + IMP = FAICAR
- VMH: Water + IMP => 5-Formamido-1-(5-phospho-D-ribosyl)imidazole-4-carboxamide

Names: IMP cyclohydrolase; IMP 1,2-hydrolase (decyclizing); IMPcyclohydrolase; R01127; inosinate cyclohydrolase; inosinicase; phosphoribosylaminoimidazolecarboxamide formyltransferase / IMP cyclohydrolase; IMPCYCLOHYDROLASE-RXN.d; IMPCYCLOHYDROLASE-RXN; reac_443; phosphoribosylaminoimidazolecarboxamide formyltransferase
EC numbers: 2.1.2.3 (phosphoribosylaminoimidazolecarboxamide formyltransferase); 3.5.4.10 (IMP cyclohydrolase)
Source identifiers: BiGG IMPC, KEGG R01127, MetaCyc IMPCYCLOHYDROLASE-RXN, Rhea 18445, SABIO-RK 123, ModelSEED rxn00832, ModelSEED rxn27945, ModelSEED rxn30710, VMH IMPC
MetaNetX MNXR188247
